Reactions and enzymes of one metabolic pathway
- beta-ketoacyl-[acyl-carrier-protein] synthase II (EC 2.3.1.179) [Escherichia coli K-12 fabF; Bacillus subtilis subsp. subtilis str. 168 fabF]; beta-ketoacyl-[acyl-carrier-protein] synthase I (EC 2.3.1.41) [Homo sapiens FASN, OXSM; Mus musculus Fasn, Oxsm; Saccharomyces cerevisiae S288C CEM1, FAS2; Escherichia coli K-12 fabB; Arabidopsis thaliana KAS1, KAS2, KAS]: cis-9-hexadecenoyl-[acyl-carrier protein] + malonyl-[acyl-carrier protein] = 3-oxo-cis-11-octadecanoyl-[acyl-carrier protein] + CO2 + [acyl-carrier protein]
   note: natural substrates, generic, protein
   ids: MetaCyc 2.3.1.179-RXN; BRENDA BS320877
Gene names in square brackets are Swiss-Prot proteins with that EC number.

Pathway: cis-vaccenate biosynthesis (BRENDA pathway; reactions matched in BKMS-react)